MNXR167405: reaction in the MetaNetX namespace

Reaction: tetradecanoyl-CoA (MNXM1104283) + 2-(9Z-octadecenoyl)-glycerol (MNXM12267) = 1-tetradecanoyl-2-(9Z)-octadecenoyl-sn-glycerol (MNXM147298) + CoA (MNXM727276)
Mass and charge balanced.
Compounds:
- tetradecanoyl-CoA (MNXM1104283; chebi:57385), C35H58N7O17P3S, charge -4, SMILES CCCCCCCCCCCCCC(=O)SCCNC(=O)CCNC(=O)[C@H](O)C(C)(C)COP(=O)([O-])OP(=O)([O-])OC[C@H]1O[C@@H](N2C=NC3=C2N=CN=C3N)[C@H](O)[C@@H]1OP(=O)([O-])[O-]
- 2-(9Z-octadecenoyl)-glycerol (MNXM12267; chebi:73990), C21H40O4, charge 0, SMILES CCCCCCCC/C=C\CCCCCCCC(=O)OC(CO)CO
- 1-tetradecanoyl-2-(9Z)-octadecenoyl-sn-glycerol (MNXM147298; chebi:75465), C35H66O5, charge 0, SMILES CCCCCCCC/C=C\CCCCCCCC(=O)O[C@@H](CO)COC(=O)CCCCCCCCCCCCC
- CoA (MNXM727276; chebi:57287), C21H32N7O16P3S, charge -4, SMILES CC(C)(COP(=O)([O-])OP(=O)([O-])OC[C@H]1O[C@@H](N2C=NC3=C2N=CN=C3N)[C@H](O)[C@@H]1OP(=O)([O-])[O-])[C@@H](O)C(=O)NCCC(=O)NCCS

The same reaction in each source database:
- Rhea 38067: 2-(9Z-octadecenoyl)-glycerol + tetradecanoyl-CoA = 1-tetradecanoyl-2-(9Z)-octadecenoyl-sn-glycerol + CoA
- Rhea 77279: 2-(9Z-octadecenoyl)-glycerol + tetradecanoyl-CoA = 1-tetradecanoyl-2-(9Z-octadecenoyl)-glycerol + CoA
